# Neuron-specific SWI/SNF ATP-dependent chromatin remodeling complex, ARID1A-SMARCA2 variant
Organism: Mus musculus
Complex Portal accession: CPX-1256
Also called: neuron-specific Brahma complex; neuron-specific BAF ATP-dependent chromatin remodeling complex; neuron-specific SWI/SNF ATP-dependent chromatin remodelling complex; neuron-specific SWI/SNF complex; neuron-specific SWItch/Sucrose Non-Fermentable complex; neuron-specific BAF complex; neuron-specific BRG1-associated factors complex; neuron-specific BRM-associated factors complex; neuron-specific mSWI/SNF complex; nBAF complex

An ATP-dependent chromatin remodeling complex which is recruited to tissue- and lineage-specific promoters and enhancers of target genes and then alters chromatin structure. The precise process is undefined but the complex appears to reduce the superhelicity of the promoter region DNA around nucleosomes and may produce short DNA loops that are detached from the the nucleosomes, enabling access to the promoter region for a range of transcription factors and the pre-initiation complex (PIC). The complex also plays a role in double-strand break and nucleotide excision repair mechanisms and in the decatenation of newly replicated sister chromatids, a requirement for proper chromosome segregation during mitosis. Also targeted to chromatin by phosphatidylinositol-4,5-bisphosphate which promotes the complex binding to actin filaments. The complex additionally interacts with a range of nuclear receptors and the vitamin D receptor (Vdr, P48281) via Smarcd subunits. The neuron-specific SWI/SNF complex is critical for the proliferation of post-mitotic neurons and regulates genes specific for dendritic growth by binding tightly with Crest (Q8BW22). In this variant of the complex transcriptional repression is probably driven by the presence of the Arid1a subunit. During neural development a switch from a progenitor to a post-mitotic chromatin remodeling mechanism occurs as neurons exit the cell cycle and become committed to their adult state. This process requires a switch of two subunits: Actl6a (Q9Z2N8) is replaced by Actl6b and Phf10 (Q9D8M7) replaced by Dpf1 or Dpf3 in neuron-specific SWI/SNF complexes. The SWI/SNF complexes have been reported as consisting of 8 to 14 subunits. It is likely that the two ATPases, Smarca2/Brm (this complex) and Smarca4/Brg1 (CPX-1257) do not co-occur in the same complex. Smarcd1 (Baf60a) and Smarcd3 (Baf60c) as well as Dpf1 and Dpf3 also may not co-occur. Mutations in several subunits affect tissue and developmental processes such as nervous system and cardiac development and maintenance of pluripotency resulting in tumorigenesis or the development of intellectual disorders.

Properties: MW approximately 2 MDa. May contain 2 instances of each subunit as calculated total MW for all subunits is approximately 1 MDa. While the complex is recruited to chromatin by lineage-specific transcription factors it also binds directly to the DNA via several of its subunits, such as Arid1a, Smarcb1 and Smarce1. Smarce1 also has DNA binding-bending activity. Dpf3 specifically binds acetylated histones 3 and 4: H3K14ac, H3K9ac, H4K5ac, H4K8ac, H4K12ac and H4K16ac.

Gene Ontology: regulation of G1/S transition of mitotic cell cycle (GO:2000045); positive regulation of double-strand break repair (GO:2000781); regulation of nucleotide-excision repair (GO:2000819); nBAF complex (GO:0071565); chromatin remodeling (GO:0006338); double-stranded DNA binding (GO:0003690); ATPase activity (GO:0016887); chromatin (GO:0000785); regulation of mitotic metaphase/anaphase transition (GO:0030071); ATP binding (GO:0005524); DNA binding, bending (GO:0008301); phosphatidylinositol-4,5-bisphosphate binding (GO:0005546); positive regulation of cell differentiation (GO:0045597); regulation of transcription from RNA polymerase II promoter (GO:0006357); regulation of G0 to G1 transition (GO:0070316); ATPase-dependent chromatin remodeler activity (GO:0140658)

Components:
- Arid1a (AT-rich interactive domain-containing protein 1A, UniProt A2BH40)
- Smarce1 (SWI/SNF-related matrix-associated actin-dependent regulator of chromatin subfamily E member 1, UniProt O54941)
- Dpf3 (Zinc finger protein DPF3, UniProt P58269)
- Actb (Actin, cytoplasmic 1, UniProt P60710)
- Smarcc1 (SWI/SNF complex subunit SMARCC1, UniProt P97496)
- Smarcd1 (SWI/SNF-related matrix-associated actin-dependent regulator of chromatin subfamily D member 1, UniProt Q61466)
- Smarca2 (SWI/SNF-related matrix-associated actin-dependent regulator of chromatin subfamily A member 2, UniProt Q6DIC0)
- Smarcd3 (SWI/SNF-related matrix-associated actin-dependent regulator of chromatin subfamily D member 3, UniProt Q6P9Z1)
- Smarcc2 (SWI/SNF complex subunit SMARCC2, UniProt Q6PDG5)
- Actl6b (Actin-like protein 6B, UniProt Q99MR0)
- Dpf1 (Zinc finger protein neuro-d4, UniProt Q9QX66)
- Smarcb1 (SWI/SNF-related matrix-associated actin-dependent regulator of chromatin subfamily B member 1, UniProt Q9Z0H3)

EC: 3.6.4
Evidence: biological system reconstruction evidence based on inference from background scientific knowledge used in manual assertion (ECO:0005547)
References: PMID 11790558, PMID 18809673, PMID 23644491, PMID 11073988, PMID 9843504, PMID 28408647, PMID 10884406, PMID 9845365, PMID 12620226